Organisms with evidence: Afipia carboxidovorans
Source: MetaCyc

Steps:
1. carbon monoxide + H2O + an electron-transfer quinone => CO2 + an electron-transfer quinol (EC 1.2.5.3)
   enzyme: carbon monoxide dehydrogenase [Afipia carboxidovorans], encoded by coxL (OCA5_pHCG300310) + coxM (OCA5_pHCG300290) + coxS (OCA5_pHCG300300); cofactors: Cu2+, cytidylyl molybdenum cofactor, FAD, a [2Fe-2S] iron-sulfur cluster

Genes (3): coxL, coxM, coxS

This is the pathway carbon monoxide oxidation to CO2

Identifier: PWY-7750
Synonyms: carboxydotrophy
Pathway class: C1 Compound Utilization and Assimilation
Linked pathways: CO2 -> Calvin-Benson-Bassham cycle
Expected taxonomic range: Bacteria
